Candidate Homo sapiens genes, from OCR of the figure and alias matching: BRAF, TBP, NF1, ATF2, EBP, YY1, ATF1, AXL
Candidate Mus musculus genes, from OCR of the figure and alias matching: ras, Braf, Tbp, Atf2, Ebp, Yy1, Atf1, Axl

Caption: We described a novel mechanism of initial resistance response to vemurafenib via miR-410-3p. Vemurafenib inhibits MAPK signaling pathway as well as induces ER stress that leads to the expression of miR-410-3p. It favors switch towards invasive, BRAFi resistant phenotype. The figure was prepared using Servier Medical Art (https://smart.servier.com/).
Paper: miR-410-3p is induced by vemurafenib via ER stress and contributes to resistance to BRAF inhibitor in melanoma. Tomasz M. Grzywa, et al. PLoS One. 2020;15(6):e0234707. PMC7299409, F5
Pathway figure: miR-410-3p is induced by vemurafenib via ER stress and contributes to resistance to BRAF inhibitor in melanoma
